Curated chemical-gene interactions, Comparative Toxicogenomics Database
Organism: Sus scrofa

The compound affects the expression of mRNA:
- FGF7 (PMID 15976484)

The compound results in decreased expression of mRNA alternative form:
- FGFR2 (PMID 15976484)

Interactions in context:
- [Progesterone co-treated with the compound] results in decreased expression of FGFR2 mRNA alternative form (PMID 15976484)

Compound: estradiol 3-benzoate (MeSH C074283)
